Major hub gene BrPLA2-ALPHA-centered gene coexpression network using probes with at least one  (after correction)
A Systems Genetics Approach Identifies Gene Regulatory Networks Associated with Fatty Acid Composition in Brassica rapa Seed. Ram Kumar Basnet, et al. Plant Physiol. 2016 Jan;170(1):568-585. PMC4704567, F5

Major hub gene BrPLA2-ALPHA-centered gene coexpression network using probes with at least one (after correction). Only genes that are connected with BrPLA2-ALPHA in the whole gene-metabolite coexpression network (Supplemental Fig. S2) are shown. Nodes represent genes or s. Genes from different pathways are shown in different node colors, while metabolites are shown in triangle-shaped nodes in purple. Edges represent high absolute correlations (r > 0.5). Edges connecting the major hub gene and genes from the same pathway (lipid degradation) are in blue, edges between the major hub gene and genes from the other pathways are in red, and edges connecting genes and s are in green. Edges connecting genes (other than with the major hub gene) of different pathways have been left out to improve the visibility of the network. The shapes of gene nodes indicate cis-s (chevrons), trans-s (squares), and cis-/trans-s (diamonds). Node names are coded by concatenating the gene name, cis-/trans-regulation, and the linkage group. For example, node FAD2_C-5 indicates gene FAD2, C for cis-, and 5 for linkage group A05, where the cis- was detected. In the case of a cis-/trans-, CER10_CT-9_1 indicates gene CER10 and CT-9_1 indicates a cis- on A09 and trans-s on A01. Solid lines indicate positive correlations, and dotted lines indicate negative correlations. All the gene names are prefixed with Br because of B. rapa gene nomenclature. Multiple occurrence of the same gene name represents genes with multiple paralogs or probes.

Automatic matches of the figure's words to Homo sapiens gene names (unchecked): C9, TTK, IGF2BP3, ACP1, BAGE3, CCDC62, NDUFAB1, HNF4A, TMEM54, MAGEC2, ACSL1, MAGEB6, SLC22A16, AK2, BRDT, ROPN1, COX6B2, MAGEB3, C5, ELAVL2, SPAG9, ACTL8
